Ubiquinone biosynthesis in Burkholderia cenocepacia (strain ATCC BAA-245 / DSM 16553 / LMG 16656 / NCTC 13227 / J2315 / CF5610) (Burkholderia cepacia (strain J2315))

Class: Cofactor biosynthesis

Member: 3-demethoxyubiquinol 3-hydroxylase, gene coq7 (BceJ2315_34100), UniProt B4E6K2, EC 1.14.99.60
  a 5-methoxy-2-methyl-3-(all-trans-polyprenyl)benzene-1,4-diol + AH2 + O2 = a 3-demethylubiquinol + A + H2O [RHEA:50908]
  Cofactors: Fe cation
  Location: Cell membrane; Peripheral membrane protein
  Evidence for the pathway: by sequence model
Member: Ubiquinone/menaquinone biosynthesis C-methyltransferase UbiE, gene ubiE (BceJ2315_08630), UniProt B4EBC4, EC 2.1.1.163, 2.1.1.201
  a 2-demethylmenaquinol + S-adenosyl-L-methionine = a menaquinol + S-adenosyl-L-homocysteine + H(+) [RHEA:42640]
  a 2-methoxy-6-(all-trans-polyprenyl)benzene-1,4-diol + S-adenosyl-L-methionine = a 5-methoxy-2-methyl-3-(all-trans-polyprenyl)benzene-1,4-diol + S-adenosyl-L-homocysteine + H(+) [RHEA:28286]
  Evidence for the pathway: by sequence model
Member: Ubiquinone biosynthesis O-methyltransferase, gene ubiG (BceJ2315_28950), UniProt B4EB49, EC 2.1.1.222, 2.1.1.64
  a 3-demethylubiquinol + S-adenosyl-L-methionine = a ubiquinol + S-adenosyl-L-homocysteine + H(+) [RHEA:44380]
  a 3-(all-trans-polyprenyl)benzene-1,2-diol + S-adenosyl-L-methionine = a 2-methoxy-6-(all-trans-polyprenyl)phenol + S-adenosyl-L-homocysteine + H(+) [RHEA:31411]
  Function: O-methyltransferase that catalyzes the 2 O-methylation steps in the ubiquinone biosynthetic pathway.
  Evidence for the pathway: by sequence model
